EC 2.1.1.83: 3,7-dimethylquercetin 4'-O-methyltransferase

Reaction catalysed:
- 3',4',5-trihydroxy-3,7-dimethoxyflavone + S-adenosyl-L-methionine = 3',5-dihydroxy-3,4',7-trimethoxyflavone + S-adenosyl-L-homocysteine + H(+)
Other names: 3,7-dimethylquercitin 4'-O-methyltransferase; 4'-OMT; flavonol 4'-methyltransferase; flavonol 4'-O-methyltransferase
Comments:
- 3,7-Dimethylquercetagetin can also act as acceptor.
- Involved with EC 2.1.1.76 and EC 2.1.1.82 in the methylation of quercetin to 3,7,4'-trimethylquercetin in Chrysosplenium americanum.
- Does not act on flavones, dihydroflavonols, or their glucosides.
Class: Transferases (EC 2.-.-.-) > Transferring one-carbon groups (EC 2.1.-.-) > Methyltransferases (EC 2.1.1.-)
Rhea reactions: 3',4',5-trihydroxy-3,7-dimethoxyflavone + S-adenosyl-L-methionine = 3',5-dihydroxy-3,4',7-trimethoxyflavone + S-adenosyl-L-homocysteine + H(+) (RHEA:21832)
